4,5-dihydropyrazole-1,5-dicarboxylic acid 1-((4-chlorophenyl)-amide) 5-(2-oxo-2H-(1,3')bipyridinyl-6'-yl)-amide
Homo sapiens, Comparative Toxicogenomics Database, MeSH C545880

Interactions in context:
- CYP1A2 protein results in increased metabolism of 4,5-dihydropyrazole-1,5-dicarboxylic acid 1-((4-chlorophenyl)-amide) 5-(2-oxo-2H-(1,3')bipyridinyl-6'-yl)-amide (PMID 19697924)
- CYP2A6 protein results in increased metabolism of 4,5-dihydropyrazole-1,5-dicarboxylic acid 1-((4-chlorophenyl)-amide) 5-(2-oxo-2H-(1,3')bipyridinyl-6'-yl)-amide (PMID 19697924)
- CYP2B6 protein results in increased metabolism of 4,5-dihydropyrazole-1,5-dicarboxylic acid 1-((4-chlorophenyl)-amide) 5-(2-oxo-2H-(1,3')bipyridinyl-6'-yl)-amide (PMID 19697924)
- CYP2C18 protein results in increased metabolism of 4,5-dihydropyrazole-1,5-dicarboxylic acid 1-((4-chlorophenyl)-amide) 5-(2-oxo-2H-(1,3')bipyridinyl-6'-yl)-amide (PMID 19697924)
- CYP2C19 protein results in increased metabolism of 4,5-dihydropyrazole-1,5-dicarboxylic acid 1-((4-chlorophenyl)-amide) 5-(2-oxo-2H-(1,3')bipyridinyl-6'-yl)-amide (PMID 19697924)
- Mephenytoin inhibits the reaction [CYP2C19 protein results in increased metabolism of 4,5-dihydropyrazole-1,5-dicarboxylic acid 1-((4-chlorophenyl)-amide) 5-(2-oxo-2H-(1,3')bipyridinyl-6'-yl)-amide] (PMID 19697924)
- CYP2C9 protein results in increased metabolism of and results in increased activity of 4,5-dihydropyrazole-1,5-dicarboxylic acid 1-((4-chlorophenyl)-amide) 5-(2-oxo-2H-(1,3')bipyridinyl-6'-yl)-amide (PMID 19697924)
- [CYP2C9 protein results in increased metabolism of and results in increased activity of 4,5-dihydropyrazole-1,5-dicarboxylic acid 1-((4-chlorophenyl)-amide) 5-(2-oxo-2H-(1,3')bipyridinyl-6'-yl)-amide] which results in increased chemical synthesis of chlorophenyl isocyanate (PMID 19697924)
- Sulfaphenazole inhibits the reaction [CYP2C9 protein results in increased metabolism of 4,5-dihydropyrazole-1,5-dicarboxylic acid 1-((4-chlorophenyl)-amide) 5-(2-oxo-2H-(1,3')bipyridinyl-6'-yl)-amide] (PMID 19697924)
- CYP2D6 protein results in increased metabolism of 4,5-dihydropyrazole-1,5-dicarboxylic acid 1-((4-chlorophenyl)-amide) 5-(2-oxo-2H-(1,3')bipyridinyl-6'-yl)-amide (PMID 19697924)
- CYP2E1 protein results in increased metabolism of 4,5-dihydropyrazole-1,5-dicarboxylic acid 1-((4-chlorophenyl)-amide) 5-(2-oxo-2H-(1,3')bipyridinyl-6'-yl)-amide (PMID 19697924)
- CYP3A4 protein results in increased oxidation of and results in increased activity of 4,5-dihydropyrazole-1,5-dicarboxylic acid 1-((4-chlorophenyl)-amide) 5-(2-oxo-2H-(1,3')bipyridinyl-6'-yl)-amide (PMID 19697924)
- [CYP3A4 protein results in increased oxidation of and results in increased activity of 4,5-dihydropyrazole-1,5-dicarboxylic acid 1-((4-chlorophenyl)-amide) 5-(2-oxo-2H-(1,3')bipyridinyl-6'-yl)-amide] which results in increased chemical synthesis of chlorophenyl isocyanate (PMID 19697924)
- Troleandomycin inhibits the reaction [CYP3A4 protein results in increased metabolism of 4,5-dihydropyrazole-1,5-dicarboxylic acid 1-((4-chlorophenyl)-amide) 5-(2-oxo-2H-(1,3')bipyridinyl-6'-yl)-amide] (PMID 19697924)
